Caption: Proposed role of ShATL78L in the plant stress signaling pathway. The model shows the genetic interactions between RAV2, ATL78L, and CSN5B genes in regulating the responses to abiotic stress in tomato.
Paper: An ATL78-Like RING-H2 Finger Protein Confers Abiotic Stress Tolerance through Interacting with RAV2 and CSN5B in Tomato. Jianwen Song, et al. Front Plant Sci. 2016;7:1305. PMC5002894, F5
Pathway figure: Proposed role of ShATL78L in the plant stress signaling pathway
